Propanoate metabolism in Nitrosomonas europaea
Subsystem of Canto-Encalada2022-FBA of simultaneous degradation of ammonia and pollutants (BioModels BIOMD0000001061), a genome-scale metabolic model of Nitrosomonas europaea. It holds 4 reactions and 9 genes.
The model assigns no subsystems; reactions are grouped by the KEGG pathway of their KEGG reaction, so a group may be only a fragment of its pathway.

reaction | equation | compartment | EC | gene rule | PMID
ACCOAC: Acetyl-CoA carboxylase | Bicarbonate + Acetyl-CoA + ATP → ADP + H+ + Malonyl CoA + Phosphate | cytosol | 6.4.1.2 | ALW85_RS03420 and ALW85_RS03415 and ALW85_RS05325 and ALW85_RS03630 | -
PTA2: Phosphate acetyltransferase | Phosphate + Propanoyl-CoA → CoA + Propanoyl phosphate | cytosol | 2.3.1.222, 2.3.1.8 | ALW85_RS01575 | -
ACACT1r: Acetyl-CoA C-acetyltransferase | 2 Acetyl-CoA ⇌ CoA + Acetoacetyl-CoA | cytosol | 2.3.1.9 | ALW85_RS11820 or ALW85_RS07980 | -
SUCOAS: Succinyl-CoA synthetase (ADP-forming) | ATP + CoA + Succinate ⇌ ADP + Phosphate + Succinyl-CoA | cytosol | 6.2.1.5 | ALW85_RS00270 and ALW85_RS00275 | -